EC 1.2.2.1: formate dehydrogenase (cytochrome) (BRENDA)
Reaction: formate + 2 ferricytochrome b1 = CO2 + 2 ferrocytochrome b1 + 2 H+
Class: Oxidoreductases > Acting on the aldehyde or oxo group of donors > With a cytochrome as acceptor
Synonyms: dehydrogenase, formate (cytochrome), FDH, FdnG, FdoG, formate dehydrogenase, formate dehydrogenase-N, formate dehydrogenase-O, formate:cytochrome b1 oxidoreductase, formate:phenazine methosulfate oxidoreductase, respiratory formate dehydrogenase
MetaCyc pathways: reductive glycine pathway of autotrophic CO2 fixation
KEGG pathways: Glyoxylate and dicarboxylate metabolism

Protein:
- Escherichia coli [Graham 1981, Boxer 1982, Lueke 2008, Gale 1939]
- N.C.T.C. 6750; Pseudomonas aeruginosa, Pseudomonas aeruginosa NCTC 6750 [Godfrey 1987]

Substrates and products:
- crude extract of Escherichia coli is investigated for formic dehydrogenase activity. The extract is very active with methylene blue in the presence of formate. Spectroscopic examination shows that the formic dehydrogenase of the extract reacts normally with O2 through cytochrome b; Escherichia coli [Gale 1939]
- formate + ferricytochrome b -> CO2 + ferrocytochrome b; Escherichia coli [Graham 1981, Boxer 1982]

Cofactors:
- cytochrome c (in its purest state the enzyme contains one molecule of cytochrome co-ordinated by two histidine side chains in the oxidized state); Pseudomonas aeruginosa [Godfrey 1987]

Metals and ions:
- Iron (2 mol haeme per mol enzyme, non-haeme iron has not been routinely determined, enzyme contains [3Fe-4S] cluster); Pseudomonas aeruginosa [Godfrey 1987]
- Iron (enzyme contains an iron-sulfur centre); Escherichia coli [Boxer 1982]
- Molybdenum (1.4 mol per mol enzyme); Pseudomonas aeruginosa [Godfrey 1987]
- Molybdenum (enzyme contains molybdenum); Escherichia coli [Boxer 1982]
- Se (enzyme from cells grown in selenite contains selenium, covalently bound to the largest subunit); Escherichia coli [Boxer 1982]

Activators (+):
- FdhE binds to the molybdoprotein subunits (FdnG and FdoG) of the respiratory formate dehydrogenase; Escherichia coli [Lueke 2008]

Specific activity:
- 420 µmol/min/mg (preparation I, 30°C); Pseudomonas aeruginosa [Godfrey 1987]
- 752 µmol/min/mg (preparation II, 30°C); Pseudomonas aeruginosa [Godfrey 1987]
- 760 µmol/min/mg (preparation III, 30°C); Pseudomonas aeruginosa [Godfrey 1987]

Localisation:
- membrane; Escherichia coli [Lueke 2008]
- membrane (cytoplasmic membrane. Transmembranous locations of the 32000 Da subunit and the 110000 Da subunit); Escherichia coli [Graham 1981]

Molecular weight:
- 330000 Da (gel filtration); Pseudomonas aeruginosa [Godfrey 1987]

Oxidation stability:
- addition of sodium dithionite stabilizes the enzyme; Pseudomonas aeruginosa [Godfrey 1987]

Names used:
- FDH; Pseudomonas aeruginosa [Godfrey 1987]
- FdnG; Escherichia coli [Lueke 2008]
- FdoG; Escherichia coli [Lueke 2008]
- formate dehydrogenase-N (isozyme); Escherichia coli [Lueke 2008]
- formate dehydrogenase-O (isozyme); Escherichia coli [Lueke 2008]
- formate:phenazine methosulfate oxidoreductase; Escherichia coli [Lueke 2008]
- respiratory formate dehydrogenase (respiratory formate dehydrogenases are redox enzymes that comprise three subunits: a molybdenum cofactor- and FeS cluster-containing catalytic subunit, an electron-transferring ferredoxin, and a membrane-integral cytochrome b); Escherichia coli [Lueke 2008]

References:
[Graham 1981] Graham, A.; Boxer, D.H. The organization of formate dehydrogenase in the cytoplasmic membrane of Escherichia coli (1981), Biochem. J., 195, 627-637.
[Boxer 1982] Boxer, D.; Malcolm, A.; Graham, A. Escherichia coli formate to nitrate respiratory pathway: structural analysis (1982), Biochem. Soc. Trans., 10, 480-481.
[Godfrey 1987] Godfrey, C.; Coddington, A. Purification and properties of formate dehydrogenase from Pseudomonas aeruginosa (1987), Biochem. J., 243, 225 - 233.
[Lueke 2008] Lueke, I.; Butland, G.; Moore, K.; Buchanan, G.; Lyall, V.; Fairhurst, S.A.; Greenblatt, J.F.; Emili, A.; Palmer, T.; Sargent, F. Biosynthesis of the respiratory formate dehydrogenases from Escherichia coli: characterization of the FdhE protein (2008), Arch. Microbiol., 190, 685-696.
[Gale 1939] Gale, E.F. Formic dehydrogenase of bacterium coli: its inactivation by oxygen and its protection in the bacterial cell (1939), Biochem. J., 33, 1012-1027.